MNXR182051: quinone reductase

Reaction: menaquinol-7 + NADP(+) = menaquinone-7 + H(+) + NADPH
Mass and charge balanced.
Compounds:
- menaquinol-7 (MNXM12233; chebi:64834), C46H66O2, charge 0, SMILES CC(C)=CCC/C(C)=C/CC/C(C)=C/CC/C(C)=C/CC/C(C)=C/CC/C(C)=C/CC/C(C)=C/CC1=C(C)C(O)=C2C=CC=CC2=C1O
- NADP(+) (MNXM5; chebi:58349), C21H25N7O17P3, charge -3, SMILES NC(=O)C1=CC=C[N+]([C@@H]2O[C@H](COP(=O)([O-])OP(=O)([O-])OC[C@H]3O[C@@H](N4C=NC5=C4N=CN=C5N)[C@H](OP(=O)([O-])[O-])[C@@H]3O)[C@@H](O)[C@H]2O)=C1
- menaquinone-7 (MNXM12236; chebi:44245), C46H64O2, charge 0, SMILES CC(C)=CCC/C(C)=C/CC/C(C)=C/CC/C(C)=C/CC/C(C)=C/CC/C(C)=C/CC/C(C)=C/CC1=C(C)C(=O)C2=CC=CC=C2C1=O
- H(+) (MNXM1; mnx:PROTON), H, charge 1, SMILES [H+]
- NADPH (MNXM738702; chebi:57783), C21H26N7O17P3, charge -4, SMILES NC(=O)C1=CN([C@@H]2O[C@H](COP(=O)([O-])OP(=O)([O-])OC[C@H]3O[C@@H](N4C=NC5=C4N=CN=C5N)[C@H](OP(=O)([O-])[O-])[C@@H]3O)[C@@H](O)[C@H]2O)C=CC1
EC numbers: 1.6.5.2 (NAD(P)H dehydrogenase (quinone))

The same reaction in each source database:
- ModelSEED rxn36811 (quinone reductase; DT-diaphorase; NAD(P)H dehydrogenase; NAD(P)H dehydrogenase (quinone); NAD(P)H menadione reductase; NAD(P)H-quinone dehydrogenase; NAD(P)H-quinone oxidoreductase; NAD(P)H2 dehydrogenase (quinone); NAD(P)H: (quinone-acceptor)oxidoreductase; NAD(P)H: menadione oxidoreductase; NAD(P)H:(quinone-acceptor) oxidoreductase; NAD(P)H:quinone oxidoreductase; NADH-menadione reductase; NQO1; NQOR-RXN.c.metaexp.CPD-12125_CPD-9718_NADP_NADPH; QR1; dehydrogenase, reduced nicotinamide adenine dinucleotide (phosphate, quinone); diaphorase; flavoprotein NAD(P)H-quinone reductase; menadione oxidoreductase; menadione reductase; naphthoquinone reductase; p-benzoquinone reductase; phylloquinone reductase; reduced NAD(P)H dehydrogenase; reduced nicotinamide-adenine dinucleotide (phosphate) dehydrogenase; viologen accepting pyridine nucleotide oxidoreductase; vitamin K reductase; vitamin-K reductase): NADPH + H+ + Menaquinone 7 = NADP + MKH2-7
- ModelSEED rxn36888 (quinone reductase; DT-diaphorase; NAD(P)H dehydrogenase; NAD(P)H dehydrogenase (quinone); NAD(P)H menadione reductase; NAD(P)H-quinone dehydrogenase; NAD(P)H-quinone oxidoreductase; NAD(P)H2 dehydrogenase (quinone); NAD(P)H: (quinone-acceptor)oxidoreductase; NAD(P)H: menadione oxidoreductase; NAD(P)H:(quinone-acceptor) oxidoreductase; NAD(P)H:quinone oxidoreductase; NADH-menadione reductase; NQO1; NQOR-RXN.d.metaexp.CPD-12125_CPD-9718_NADP_NADPH; QR1; dehydrogenase, reduced nicotinamide adenine dinucleotide (phosphate, quinone); diaphorase; flavoprotein NAD(P)H-quinone reductase; menadione oxidoreductase; menadione reductase; naphthoquinone reductase; p-benzoquinone reductase; phylloquinone reductase; reduced NAD(P)H dehydrogenase; reduced nicotinamide-adenine dinucleotide (phosphate) dehydrogenase; viologen accepting pyridine nucleotide oxidoreductase; vitamin K reductase; vitamin-K reductase): NADPH + H+ + Menaquinone 7 = NADP + MKH2-7
